p24 family protein gamma-4
KEGG ortholog K20350
Symbol: TMED3

## Functional classification
KEGG Orthology (KO) > Brite Hierarchies > Protein families: genetic information processing > Membrane trafficking
Membrane trafficking > Endoplasmic reticulum (ER) - Golgi transport > Forward pathways > p24 family proteins

## Genes in model organisms
Homo sapiens (human): TMED3
Mus musculus (house mouse): Tmed3
Rattus norvegicus (rat): Tmed3
Danio rerio (zebrafish): tmed3

## Cross-references
TC: 9.B.188.1.3

## References
Jenne N et al. Oligomeric state and stoichiometry of p24 proteins in the early secretory pathway. J Biol Chem 277:46504-11 (2002) doi:10.1074/jbc.M206989200
